Organism: Arabidopsis thaliana
Source: AraCyc PMN 17

Steps:
1. Fatty-acyl-ACPs + H2O => a fatty acid + a soluble [acyl-carrier protein] + H+ (EC 3.1.2.14)
   enzyme: acyl-ACP thioesterase, encoded by AT1G08510, AT3G25110; located in plastid. Note: There are two families of acyl-ACP thioesterase in plants - fabA and fabB. Substrate specificity of these isoforms determines the chain length and level of saturated fatty acids in plants. The highest activity of fabA is with an oleoyl-[acp] (C18:1-[acp]). FatA has very low activities towards other acyl-[acp]s when compared with oleyl-[acp]. FatB has highest activity with a palmitoyl-[acp] (C16:0-[acp]). It also has significant high activity with an oleoyl-[acp], followed by a stearoyl-[acp] (C18:0-[acp]) and a palmitoleoyl-[acp] (C16:1-[acp]). Kinetics studies of the Arabidopsis FatA and FatB indicate that their substrate specificities with different acyl-[acp]s came from the Kcat values, rather than from Km. The Km values of the two isoforms with different substrates are similar, in the micromolar order. Domain swapping of FatA and FatB indicates the N-terminus of the isoforms determines their substrate specificities.
   enzyme: acyl-lipid thioesterase, encoded by AT1G35250, AT1G68260, AT1G68280, AT1G35290
   enzyme: oleoyl-[acyl-carrier-protein] hydrolase, encoded by AT1G66550

Genes (7): FATB, AT1G35250, FaTA, AT1G68260, AT1G68280, WRKY67, AT1G35290

Pathway name: acyl-[acyl-carrier protein] thioesterase pathway

Identifier: PWY-5142
Pathway class: Fatty Acid and Lipid Biosynthesis
Linked pathways: a fatty acid -> long-chain fatty acid activation
References: PMID 12061798, 11337402

Summary:
Supporting evidence for this pathway in Arabidopsis thaliana col: This pathway is on the list of Common Viridiplantae Pathways (CVP) generated for the COMET project, which includes pathways that are thought to be present in all or most Viridiplantae species including algae. All UPP pathways are automatically imported into databases regardless of Pathologic predictions. Summary from MetaCyc: Acyl-[acyl-carrier protein] thioesterases (acyl-[acp] thioesterases) terminates the process of de novo fatty acid biosynthesis by releasing free fatty acids from acyl-[acyl-carrier proteins] (see fatty acid elongation--saturated). In plants, fatty acid biosynthesis occurs in the plastid and thus requires plastid-localized acyl-[acp] thioesterases. The main products of acyl-[acp] thioesterase are oleate (C18:1) and to a lesser extent palmitate (C16:0) in the vegetative tissues of all plants. The released free fatty acids are re-esterified to coenzyme A in the plastid envelope and exported out of plastid. There are two isoforms of acyl-[acp] thioesterase in plants - FatA and FatB. Substrate specificity of these isoforms determines the chain length and level of saturated fatty acids. The highest activity of FatA is with oleoyl-[acp]. FatA has very low activities towards other acyl-[acp]s when compared with oleoyl-[acp]. FatB has highest activity with palmitoyl-[acp]. It also has significant high activity with oleoyl-[acp], followed by stearoyl-[acp] and palmitoleoyl-[acp]. Kinetics studies of FatA and FatB indicate that their substrate specificities with different acyl-[acp]s come from the Kcat values, rather than from Km, as the Km values of the two isoforms with different substrates are similar, in the micromolar order. Domain swapping of FatA and FatB indicates the N-terminus of the isoforms determines their substrate specificities [PMID 12061798]. Plants that predominantly accumulate medium-chain length saturated fatty acids in their seeds have evolved specialized FatB and/or FatA thioesterases [PMID 11337402]. For example, coconut, in which dodecanoate (12:0) is the predominant seed oil fatty acid, has a corresponding medium-chain acyl-[acp] thioesterase activity.
